Type: antibody, approved drug

Targets:
- CD19 [CD19] (antibody, binding, selective; pKd 9.0; human; PMID 12209608)
- CD3e [CD3E] (antibody, binding, selective; pKd 7.0; human; PMID 12209608)

Ligand: blinatumomab